Ferroptosis
Mechanisms of ferroptosis and targeted therapeutic approaches in urological malignancies. Wenjie Ma, et al. Cell Death Discov. 2024;10(NA). PMC11464522, F1

The conversion of PUFAs to PL-PUFAs can be mediated by ACSL4 and LPCAT3. PL-PUFAs can be easily converted to PL-PUFA-OOH through various pathways, which can cause lipid peroxidation and ferroptosis. Extracellular Fe3+ enters the cell by binding to TF and undergoes reduction or ferritinophagy, ultimately converting into Fe2+ and forming the LIP. When LIP becomes overloaded with iron, it becomes prone to a Fenton reaction, facilitating lipid peroxidation and thereby triggering ferroptosis. The cysteine transported into cells by SLC7A11 can be converted into cystine, which is an essential component of GSH. GSH, mediated by GPX4, can be transformed into GSSG while reducing PL-PUFA-OOH to PL-PUFA-OH, thereby inhibiting ferroptosis. Abbreviations: PUFAs, polyunsaturated fatty acids; CoA, coenzyme A; PL-PUFAs, phospholipid-containing PUFAs; ACSL4, acyl-CoA synthetase long-chain family member 4; LPCAT3, lysophosphatidylcholine acyltransferase 3; TF, transferrin; TFR1, transferrin receptor 1; STEAP3, iron oxide reductase steam 3; DMT1, divalent metal transporter 1; NCOA4, nuclear receptor coactivator 4; LIP, labile iron pool; SLC7A11, solute carrier family 7 member 11; SLC3A2, solute carrier family 3 member 2; GSH, glutathione; GSSG, Oxidized glutathione; GPX4, glutathione peroxidase 4

Text mining of the figure suggests these Homo sapiens genes: TF, SLC7A11, SLC3A2, ACSL4, STEAP3, LPCAT3, NCOA4, GPX4
